Pathway figure: Highest confidence network of genes significantly dysregulated by miR-7
Paper: MicroRNA-7-5p mediates the signaling of hepatocyte growth factor to suppress oncogenes in the MCF-10A mammary epithelial cell. Dawoon Jeong, et al. Sci Rep. 2017;7:15425. PMC5684415, Figure 1
Candidate Homo sapiens genes, from OCR of the figure and alias matching: NCAPG, KIF4A, KIF23, MUC16, CDC20, AURKA, KIF14, CDCA8, FOXM1, CCNB1, TRIP13, KIF11, CCNB2, NCEH1, BCL11B, RRM2, RASSF5, SMAD6, SLC2A5

Caption: The highest confidence network of genes significantly dysregulated by miR-7. The Ingenuity Pathway Analysis was carried out with the 343 genes that showed significant expression alteration by miR-7 in the MCF-10A cells. The top network identified is “Cell Cycle, Cellular Assembly and Organization, DNA Replication, Recombination, and Repair”. Shapes of red and green color represent upregulated and downregulated genes, respectively. Solid and dashed lines represent direct and indirect interactions, respectively.
